kb-NB142-70
Homo sapiens, Comparative Toxicogenomics Database, MeSH C579279

Kb-NB142-70 results in decreased expression of mRNA:
- BGLAP, PTK2, RUNX2, SPP1 (PMID 37562720)

Interactions in context:
- kb-NB142-70 inhibits the reaction [Tetradecanoylphorbol Acetate results in increased phosphorylation of PRKD2 protein] (PMID 24634417)

Effects on cell and tissue processes:
- kb-NB142-70 affects apoptotic process, in Colon, Cell Line, Tumor (PMID 24634417)
- kb-NB142-70 results in decreased cell population proliferation, in Ovary, Epithelial Cells, Cell Line, Tumor (PMID 37562720)
- kb-NB142-70 results in decreased cellular metabolic process, in Ovary, Epithelial Cells, Cell Line, Tumor (PMID 37562720)
- kb-NB142-70 results in decreased cellular metabolic process, in Colon, Cell Line, Tumor (PMID 24634417)
- kb-NB142-70 results in decreased cellular metabolic process, in HCT116 Cells (PMID 24634417)
- [kb-NB142-70 affects mitotic cell cycle process] which results in increased G2/M transition of mitotic cell cycle, in Colon, Cell Line, Tumor (PMID 24634417)
- kb-NB142-70 affects mitotic cell cycle process, in Colon, Cell Line, Tumor (PMID 24634417)
- kb-NB142-70 results in decreased wound healing, spreading of cells, in Ovary, Epithelial Cells, Cell Line, Tumor (PMID 37562720)
